Malus sieversii: the origin, flavonoid synthesis mechanism, and breeding of red-skinned and red-fleshed apples
Malus sieversii: the origin, flavonoid synthesis mechanism, and breeding of red-skinned and red-fleshed apples. Nan Wang, et al. Hortic Res. 2018;5:70. PMC6186759, F2

PAL Phe ammonia lyase, C4H cinnamate-4-hydroxylase, 4CL 4-coumaroyl-CoA synthase, CHS chalcone synthase, CHI chalcone isomerase, F3H flavonoid 3-hydroxylase, FLS flavonol synthase, DFR dihydroflavonol-4-reductase, ANS anthocyanidin synthase, LAR leucoanthocyanidin reductase, ANR anthocyanidin reductase, UFGT UDP-Glc:flavonoid-3-O-glucosyltransferase

Text mining of the figure suggests these Homo sapiens genes: LYST, PTPRF
